Reactions and enzymes of one metabolic pathway
-  (EC 1.1.99): citronellol + oxidized electron carrier = citronellal + reduced two electron carrier
   note: natural substrates, generic
   ids: MetaCyc RXN-11912
-  (EC 1.1.99): citronellal + oxidized electron carrier + H2O = citronellate + reduced two electron carrier + H+
   note: natural substrates, generic
   ids: MetaCyc RXN-11913
-  (EC 1.3.8): citronellyll-CoA + oxidized electron-transfer flavoprotein + H+ = cis-geranyl-CoA + reduced electron-transfer flavoprotein
   note: natural substrates, generic, protein
   ids: MetaCyc RXN-11915
-  (EC 6.2.1): Citronellate + CoA + ATP <=> Citronellyl-CoA + AMP + Diphosphate
   note: natural substrates
   ids: KEGG R08088; MetaCyc RXN-11914
Gene names in square brackets are Swiss-Prot proteins with that EC number.

Pathway: citronellol degradation (MetaCyc pathway; reactions matched in BKMS-react)